4-Dedimethyl-6-dehydro-anhydrotetracycline (cpd04057) in ModelSEED biochemistry

formula C20H18N2O7, charge 0, mass 398.0; SMILES Cc1c2c(c(O)c3c(O)cccc13)C(=O)[C@]1(O)C(=O)C(C(N)=O)=C([O-])[C@@H]([NH3+])[C@@H]1C2; InChIKey INUFQOJZVFLXMQ-OWYOPICZSA-N

Synonyms: (1S,4aS,12aS)-1-azaniumyl-3-carbamoyl-4a,6,7-trihydroxy-11-methyl-4,5-dioxo-1,4,4a,5,12,12a-hexahydrotetracen-2-olate; (4S,4aS,12aS)-4-amino-3,10,11,12a-tetrahydroxy-6-methyl-1,12-dioxo-4a,5-dihydro-4H-tetracene-2-carboxamide; 4-Amino-ATC; 4-Amino-anhydrotetracycline; 4-amino-4-de(dimethylamino)anhydrotetracycline; 4-amino-4-dedimethylamino-anhydrotetracycline; 4-amino-ATC; didesmethylanhydrotetracycline zwitterion

KEGG C06654; MetaCyc CPD-19270; ChEBI 133697

Formed in:
- H+ + 4-Dedimethylamino-4-oxo-anhydrotetracycline + Aminated-Amine-Donors <=> 4-Dedimethyl-6-dehydro-anhydrotetracycline + Deaminated-Amine-Donors (rxn42948, EC 2.6.1.M2)
Consumed in:
- 2 S-Adenosyl-L-methionine + 4-Dedimethyl-6-dehydro-anhydrotetracycline <=> 2 S-Adenosyl-homocysteine + 2 H+ + Anhydrotetracycline (rxn16053, EC 2.1.1.-)
- 4-Dedimethyl-6-dehydro-anhydrotetracycline => 4-Dedimethylamino-4-oxo-anhydrotetracycline (rxn16059)
- S-Adenosyl-L-methionine + 4-Dedimethyl-6-dehydro-anhydrotetracycline <=> S-Adenosyl-homocysteine + H+ + (4S,4aS,12aS)-3,10,11,12a-tetrahydroxy-6-methyl-4-(methylamino)-1,12-dioxo-4a,5-dihydro-4H-tetracene-2-carboxamide (rxn41754, EC 2.1.1.335)